Reaction: H2O + Cyhalothrin <-> Cyanide + 3-Phenoxybenzaldehyde + 3-(2-Chloro-3,3,3-trifluoroprop-1-en-1-yl)-2,2-dimethylcyclopropanecarboxylate (SABIO-RK)

Sphingobium wenxiniae: pyrethroid hydrolase (EC 3.1.1.88), pytH (C0LA90). Source: Cloning of a novel pyrethroid-hydrolyzing carboxylesterase gene from Sphingobium sp. strain JZ-1 and characterization of the gene product (PMID 19581484).
  - Cyhalothrin + H2O => Cyanide + 3-Phenoxybenzaldehyde + 3-(2-Chloro-3,3,3-trifluoroprop-1-en-1-yl)-2,2-dimethylcyclopropanecarboxylate; rate law Michaelis-Menten; recombinant; pH 7.5, 37 °C; kcat/Km(Cyhalothrin) 3.68e+06 ± 2e+05 M^-1 s^-1, kcat 1.28 ± 0.07 s^-1, Km(Cyhalothrin) 3.48e-07 ± 1.7e-08 M